Reaction: 3-hydroxybenzoate (MNXM1091763) + a [methyl-Co(III) methoxylated-aromatic-compound-specific corrinoid protein] (MNXM1561000) = a [Co(I) methoxylated-aromatic-compound-specific corrinoid protein] (MNXM1562799) + H(+) (MNXM1) + 3-methoxybenzoate (MNXM36603)
Mass and charge balanced.

The same reaction in each source database:
- MetaCyc: 3-methoxybenzoate + a [Co(I) methoxylated-aromatic-compound-specific corrinoid protein] + H+ => 3-hydroxybenzoate + a [methyl-Co(III) methoxylated-aromatic-compound-specific corrinoid protein]

Names: methoxylated aromatic compound--corrinoid protein Co-methyltransferase
EC numbers: 2.1.1.382 (methoxylated aromatic compound--corrinoid protein Co-methyltransferase)
Source identifiers: MetaCyc RXN-22563
MetaNetX MNXR199388
